Organism: Homo sapiens
Source: DEPOD

Protein substrates and sites (7):
- SRC (SRC proto-oncogene, non-receptor tyrosine kinase): Tyr-527 STEPQyQPGEN (in vivo); PMID 12598528, 15522235
- MAPK1 (mitogen-activated protein kinase 1): Thr-183, Tyr-185 HTGFLtEYVAT, GFLTEyVATRW (in vivo); PMID 12754301
- KCNB1 (potassium voltage-gated channel subfamily B member 1): Tyr-128 GIDEIyLESCC (in vitro and in vivo); PMID 10921884
- YES1 (YES proto-oncogene 1, Src family tyrosine kinase): (in vivo); PMID 14980517
- INSR (insulin receptor): Tyr-1000, Tyr-1186, Tyr-1190, Tyr-1191 SSNPEyLSASD, MTRDIyETDYY, IYETDyYRKGG, YETDYyRKGGK (in vivo); PMID 15738637
- FYN (FYN proto-oncogene, Src family tyrosine kinase): (in vivo); PMID 14980517
- MAPK3 (mitogen-activated protein kinase 3): (in vivo); PMID 12754301

Phosphatase: PTPRE (protein tyrosine phosphatase receptor type E)
